Relations of Homo sapiens LINC02743 in Comparative Toxicogenomics Database, through Pathway Commons

LINC02743 is affected by permethrin [PMID 37047231].